MNXR189984: reaction in the MetaNetX namespace

Reaction: a ganglioside GM2 (d18:1(4E)) + H2O = a ganglioside GA2 (d18:1(4E)) + N-acetylneuraminate
Not balanced or not checked.
Compounds:
- a ganglioside GM2 (d18:1(4E)) (MNXM1103864; chebi:71502), C50H85N3O26*, charge -1, SMILES [*]C(=O)N[C@@H](CO[C@@H]1O[C@H](CO)[C@@H](O[C@@H]2O[C@H](CO)[C@H](O[C@@H]3O[C@H](CO)[C@H](O)[C@H](O)[C@H]3NC(C)=O)[C@H](O[C@]3(C(=O)[O-])C[C@H](O)[C@@H](NC(C)=O)[C@H]([C@H](O)[C@H](O)CO)O3)[C@H]2O)[C@H](O)[C@H]1O)[C@H](O)/C=C/CCCCCCCCCCCCC
- H2O (WATER; mnx:WATER), H2O, charge 0, SMILES [H]O[H]
- a ganglioside GA2 (d18:1(4E)) (MNXM1104129; chebi:27731), C39H69N2O18*, charge 0, SMILES [*]C(=O)N[C@@H](CO[C@@H]1O[C@H](CO)[C@@H](O[C@@H]2O[C@H](CO)[C@H](O[C@@H]3O[C@H](CO)[C@H](O)[C@H](O)[C@H]3NC(C)=O)[C@H](O)[C@H]2O)[C@H](O)[C@H]1O)[C@H](O)/C=C/CCCCCCCCCCCCC
- N-acetylneuraminate (MNXM1106046; chebi:35418), C11H18NO9, charge -1, SMILES CC(=O)N[C@H]1[C@H]([C@H](O)[C@H](O)CO)OC(O)(C(=O)[O-])C[C@@H]1O

The same reaction in each source database:
- Rhea 48068: a ganglioside GM2 (d18:1(4E)) + H2O = a ganglioside GA2 (d18:1(4E)) + N-acetylneuraminate
